Organism: Homo sapiens
Assembly: Homodimer

Components:
- calcium(2+) (CHEBI:29108)
- S100A9 (Protein S100-A9, UniProt P06702), 2 copies

PDB structures: 7ui5, 5i8n
Evidence: physical interaction evidence used in manual assertion (ECO:0000353); wwpdb:1IRJ
References: PMID 22489132, PMID 23123827, PMID 15642721

Complex: S100A9 complex
Complex Portal accession: CPX-48

Homodimer, stabilised by Ca2+ binding. Binds to toll-like receptor 4 (TLR4) and the receptor for advanced glycation end products (RAGE) initiating signal transduction through NF-kappa-B pathways. S100A9 transports arachidonic acid between the cytosol and the NADPH oxidase complex at the plasma membrane in neutrophils as part of an inflammatory signal cascade leading to an oxidative burst. S100A9 complexes with microtubules increasing cell motility.

Properties: There are two EF-hand motifs per monomer and each EF-hand binds one Ca2+ with a different affinity, the affinity of the C-terminal EF-hand being stronger than that of the N-terminal EF-hand. Three consecutive histidine residues in the C-terminal tail of S100A9 bind arachidonic acid.

Gene Ontology: regulation of respiratory burst involved in inflammatory response (GO:0060264); Toll-like receptor 4 binding (GO:0035662); RAGE receptor binding (GO:0050786); regulation of toll-like receptor signaling pathway (GO:0034121); arachidonic acid binding (GO:0050544); arachidonate transporter activity (GO:1903962); microtubule binding (GO:0008017); S100A9 complex (GO:1990662)